MRS 2211
Mus musculus, Comparative Toxicogenomics Database, MeSH C556691

Interactions in context:
- MRS 2211 inhibits the reaction [Adenosine Diphosphate results in increased expression of IL6 protein] (PMID 24849676)
- MRS 2211 inhibits the reaction [Adenosine Triphosphate results in increased expression of IL6 protein] (PMID 24849676)
- MRS 2211 inhibits the reaction [Lipopolysaccharides results in increased expression of IL6 protein] (PMID 24849676)
- MRS 2211 inhibits the reaction [Uridine Diphosphate results in increased expression of IL6 protein] (PMID 24849676)
- MRS 2211 inhibits the reaction [Uridine Triphosphate results in increased expression of IL6 protein] (PMID 24849676)
